D-Threitol (cpd17172) in ModelSEED biochemistry

formula C4H10O4, charge 0; SMILES OC[C@@H](O)[C@H](O)CO; InChIKey UNXHWFMMPAWVPI-QWWZWVQMSA-N

Synonyms: (2R,3R)-butane-1,2,3,4-tetrol; D-threo-tetritol

KEGG C16884; MetaCyc CPD-12825; ChEBI 48300

Consumed in:
- NADP + D-Threitol <=> NADPH + H+ + D-Erythrulose (rxn14150, EC 1.1.1.162)
- NAD + D-Threitol <=> NADH + H+ + D-Erythrulose (rxn42237, EC 1.1.1.403)